Ortholog: homeobox protein YOX1/YHP1
KEGG ortholog K12411
Symbol: YOX1, YHP1

## Pathways
- Cell cycle - yeast (map04111)

## Functional classification
- KEGG Orthology (KO) > Brite Hierarchies > Protein families: genetic information processing > Transcription factors
- Transcription factors > Eukaryotic type > Helix-turn-helix > Homeo domain other

## Genes in model organisms
- Saccharomyces cerevisiae (budding yeast): YHP1, YOX1

## Cross-references
- COG: COG5576

## References
- Pramila T et al. Conserved homeodomain proteins interact with MADS box protein Mcm1 to restrict ECB-dependent transcription to the M/G1 phase of the cell cycle. Genes Dev 16:3034-45 (2002) PMID:12464633
